Operon: ppnN
Organism: Escherichia coli K-12 MG1655
Source: RegulonDB 14.5
Location: 2926308-2927672, forward strand
Promoter sequences: the transcription start is the capital letter

Genes in order:
1. ppnN (b2795): nucleotide 5'-monophosphate nucleosidase

Transcription units:
- ppnN; repressed by Nac. Weak evidence.
